MNXR145467: Lysophospholipase L2 (2-acylglycerophosphoethanolamine, n-C16:0)

Reaction: hexadecanoate (MNXM108) + H(+) (MNXM1) + sn-glycero-3-phosphoethanolamine (MNXM734941) = 2-hexadecanoyl-sn-glycero-3-phosphoethanolamine (MNXM34810) + H2O (WATER)
Mass and charge balanced.
EC numbers: 3.1.1.5 (lysophospholipase)

The same reaction in each source database:
- ModelSEED rxn08841 (Lysophospholipase L2 (2-acylglycerophosphoethanolamine, n-C16:0); LPLIPAL2E160): H2O + 2-Acyl-sn-glycero-3-phosphoethanolamine (n-C16:0) = H+ + Palmitate + Glycerophosphoethanolamine
